PLK3 (Homo sapiens): relations recorded in HumanCyc
Pathway Commons derived these pairs by rule from the database's reactions. Any PMIDs belong to those reactions, and may not test the pair.

PLK3 catalyses a step that follows the step catalysed by OGA [PMID 11788610].